Automatic matches of the figure's words to Homo sapiens gene names (unchecked): LTB, VEGFA, LTB4R

Caption: M2 macrophages promote abnormal (pathogenic) neovascularization in age-related macular degeneration via the LTB4–BLT1 signaling pathway.
Paper: The Role of Leukotrienes as Potential Therapeutic Targets in Allergic Disorders. Airi Jo-Watanabe, et al. Int J Mol Sci. 2019 Jul;20(14):3580. PMC6679143, F2
Pathway figure: M2 macrophages promote abnormal (pathogenic) neovascularization in age-related macular degeneration via the LTB4–BLT1 signaling pathway
